N(omega),N(omega)'-dimethyl-L-arginyl-[protein] + 2-oxoglutarate + O2 = N(omega)-methyl-L-arginyl-[protein] + formaldehyde + succinate + CO2
Rhea reaction RHEA:58472

Left side:
- N(omega),N(omega)'-dimethyl-L-arginyl-[protein]: GENERIC:11992; reactive part N(omega),N(omega)'-dimethyl-L-arginine residue (CHEBI:88221)
- 2-oxoglutarate [2-oxoglutarate(2−)]: CHEBI:16810; formula C5H4O5, charge -2; SMILES O=C([O-])CCC(=O)C(=O)[O-]
- O2 [dioxygen]: CHEBI:15379; formula O2, charge 0; SMILES O=O
Right side:
- N(omega)-methyl-L-arginyl-[protein]: GENERIC:11990; reactive part N(omega)-methyl-L-arginine residue (CHEBI:65280)
- formaldehyde: CHEBI:16842; formula CH2O, charge 0; SMILES C=O
- succinate [succinate(2−)]: CHEBI:30031; formula C4H4O4, charge -2; SMILES O=C([O-])CCC(=O)[O-]
- CO2 [carbon dioxide]: CHEBI:16526; formula CO2, charge 0; SMILES O=C=O
Reaction SMILES (left to right): *N[C@@H](CCCN/C(NC)=[NH+]/C)C(*)=O.O=C([O-])CCC(=O)C(=O)[O-].O=O>>*N[C@@H](CCCNC(=[NH2+])NC)C(*)=O.[H]C([H])=O.O=C([O-])CCC(=O)[O-].O=C=O
Status: approved, chemically balanced.
Comment: RHEA:58472 part of RHEA:58348

Enzymes curated in Swiss-Prot (9 proteins, 8 organisms):
- Homo sapiens (Human): JMJD6, Bifunctional arginine demethylase and lysyl-hydroxylase JMJD6 (Q6NYC1; experimental; PMID:17947579, PMID:24360279)
- Bos taurus (Bovine): JMJD6, Bifunctional arginine demethylase and lysyl-hydroxylase JMJD6 (Q58DS6; by similarity)
- Danio rerio (Zebrafish) (Brachydanio rerio): jmjd6, Bifunctional arginine demethylase and lysyl-hydroxylase JMJD6 (Q6PFM0; by similarity)
- Gallus gallus (Chicken): JMJD6, Bifunctional arginine demethylase and lysyl-hydroxylase JMJD6 (Q5ZMK5; by similarity)
- Mus musculus (Mouse): Jmjd6, Bifunctional arginine demethylase and lysyl-hydroxylase JMJD6 (Q9ERI5; by similarity)
- Pongo abelii (Sumatran orangutan) (Pongo pygmaeus abelii): JMJD6, Bifunctional arginine demethylase and lysyl-hydroxylase JMJD6 (Q5R6G2; by similarity)
- Rattus norvegicus (Rat): Jmjd6, Bifunctional arginine demethylase and lysyl-hydroxylase JMJD6 (Q6AYK2; by similarity)
- Xenopus laevis (African clawed frog): jmjd6-a, Bifunctional arginine demethylase and lysyl-hydroxylase JMJD6-A (Q6GND3; by similarity); jmjd6-b, Bifunctional arginine demethylase and lysyl-hydroxylase JMJD6-B (Q7ZX37; by similarity)

Literature: PMID:24498420, PMID:17947579, PMID:24360279
